A KEGG ortholog group

Pathways
Viral genome structure (map03230)
Virion - Hepatitis viruses (map03272)

Functional classification
KEGG Orthology (KO) > Brite Hierarchies > Viral protein families > Viral proteins
Viral proteins > +ssRNA viruses > Hepatitis C virus (Hepacivirus C)

This ortholog is Hepatitis C virus polyprotein.
KEGG ortholog K19358
Symbol: HCVgp1

Cross-references
TC: 1.A.53.1

References
Codran A et al. Entry of hepatitis C virus pseudotypes into primary human hepatocytes by clathrin-dependent endocytosis. J Gen Virol 87:2583-93 (2006) doi:10.1099/vir.0.81710-0
